Organism: Streptococcus pneumoniae SP9-BS68
Source: Abasy Atlas

Targets (1):
- CGSSp9BS68_08162, transcriptional regulator, putative

Regulon: CGSSp9BS68_06947 regulon
